Organism: Bacillus amyloliquefaciens FZB42
Source: RegPrecise 3
Regulator type: Transcription factor
Regulation mode: repressor
Size: 1 genes in 1 operons
Method: comparative genomics reconstruction; positions are relative to the first gene's start codon

Regulated operons:
- ohrA. Sites: TATATTGTGTAAAATTAA at -49 (score 5.6); TAAATTGTACACAATATA at -34 (score 6.3). Genes: ohrA (RBAM_012950): Organic hydroperoxide resistance protein.

Regulon: OhrR regulon
Biological process: Peroxide stress response
Effector: tert-Butyl hydroperoxide; Diamide; Cumene hydroperoxide; Hydrogen peroxide
Regulator family: MarR
Regulator locus tag: RBAM_012960
Regulog: OhrR - Bacillales
